MNXR135401: Reduced flavodoxin:dinitrogen oxidoreductase (ATP-hydrolysing)

Reaction: ATP [side 1] + N2 [side 1] + 6 Reduced flavodoxin [side 2] = ADP [side 1] + 6 Oxidized flavodoxin [side 1] + 2 NH4(+) [side 2] + phosphate [side 2]
Not balanced or not checked. Transport between compartments.
Compounds:
- ATP (MNXM3; chebi:30616), C10H12N5O13P3, charge -4, SMILES NC1=NC=NC2=C1N=CN2[C@@H]1O[C@H](COP(=O)([O-])OP(=O)([O-])OP(=O)([O-])[O-])[C@@H](O)[C@H]1O
- N2 (MNXM51036; chebi:17997), N2, charge 0, SMILES N#N
- Reduced flavodoxin (MNXM727504; seedM:cpd12173)
- ADP (MNXM40333; chebi:456216), C10H12N5O10P2, charge -3, SMILES NC1=NC=NC2=C1N=CN2[C@@H]1O[C@H](COP(=O)([O-])OP(=O)([O-])[O-])[C@@H](O)[C@H]1O
- Oxidized flavodoxin (MNXM727220; seedM:cpd12207)
- NH4(+) (MNXM729302; chebi:28938), H4N, charge 1, SMILES [H][N+]([H])([H])[H]
- phosphate (MNXM9; chebi:43474), HO4P, charge -2, SMILES [H]OP(=O)([O-])[O-]
EC numbers: 1.19.6.1 (nitrogenase (flavodoxin))

The same reaction in each source database:
- ModelSEED rxn06875 (Reduced flavodoxin:dinitrogen oxidoreductase (ATP-hydrolysing)): ATP [inside] + 6 H+ [outside] + N2 [inside] + 6 Reduced flavodoxin [outside] = ADP [inside] + Phosphate [outside] + 2 NH3 [outside] + 6 Oxidized flavodoxin [inside]
